ComA regulon
Bacillus subtilis 168, DBTBS 4.1

positive regulator of genes involved in late-growth expression and in response to environmental stress; is phosphorylated by ComP; may cause DNA bending by bridging two binding sites

Regulator gene: two-component response quorum-sensing regulator
Factor type: LuxR/UhpA family
Consensus sequence: TTGCGGNNNNCCGCAA----------TTGCNNNNATTT
Positions: relative to the transcription start

Activated targets (8):
- degQ, pleiotropic regulator: SigA promoter, site AGATTTGCGGTGTCACGCAGGACTTTTTTGCATACTTTTCGGT at -74:-32, Msadek T, et al. (1991): DP DB RG; pel pel None Positive 827869..827884 None TTGCAGAATGCCGCAA Comella N & Grossman AD (2005): DB AR OV RG
Operon rapA-phrA
  - rapA, response regulator aspartate phosphatase: SigA promoter, site TTGCGGTTAGCCGAAATTCGACAATTGCGGTTATTTTGCG at -75:-36, Mueller JP, et al. (1992): DP RO DB
  - phrA, secreted inhibitor of the activity of phosphatase RapA (quorum sensing)
Operon rapC-phrC
  - rapC, response regulator aspartate phosphatase: SigA promoter, site TTGCGTGCTCCCGAAAACAAAGATTGCGTGTTTTTCGGGTTGGGACGGCCTATAAACATGATAAAATATGACATAAACA at -72:+7, Lazazzera BA, et al. (1999): DP HM PE; Bongiorni C, et al. (2005): GS
Operon rapE-phrE
  - rapE, response regulator aspartate phosphatase; skin element: Jiang M, et al. (2000): RG
Operon rapF-phrF
  - rapF, response regulator aspartate phosphatase anti-activator of ComA: Bongiorni C, et al. (2005): RG DB
  - phrF, secreted regulator of the activity of phosphatase RapF
Operon srfAA-srfAB-comS-srfAC-srfAD
  - srfAA, surfactin synthetase: SigA promoter, site TTGCGGCATCCCGCAAAAAATATTGCTGTAAATAAACT at -118:-81, Hahn J & Dubnau D (1991): DB RG; Nakano MM, et al. (1991): DP SDM; Roggiani M & Dubnau D (1993): GS FT; SigA promoter, site TTTCGGCATCCCGCATGAAACTTTTCACCCATTTTTCG at -74:-37, Hahn J & Dubnau D (1991): DB RG; Nakano MM, et al. (1991): DP SDM; Roggiani M & Dubnau D (1993): GS FT
